Organism: Saccharomyces cerevisiae S288C
EC: 1.8.4.14
Location: Cytoplasm. Nucleus
General function: Involved in protein binding
Specific function: Catalyzes the reversible oxidation-reduction of the R- enantiomer of free methionine sulfoxide to methionine. Does not act on S-enantiomer of free methionine sulfoxide or R-enantiomer of dabsylated methionine sulfoxide. Involved in protection against oxidative stress

Pathways:
Cysteine and methionine metabolism (ec00270)

Metabolites:
L-methionine (R)-S-oxide; L-Methionine

References:
PMID 8091863, PMID 8196765, PMID 14562095, PMID 14562106, PMID 19049972, PMID 11032796

Protein: Free methionine-R-sulfoxide reductase (YKL069W, UniProt P36088); also called fRMsr, GAF domain-containing protein YKL069W